S-adenosylmethionine:tRNA ribosyltransferase-isomerase (queA, UniProt P0A7F9)

Organism: Escherichia coli K-12
EC: 2.4.99.17

Function
Translation, ribosomal structure and biogenesis. Transfers and isomerizes the ribose moiety from AdoMet to the 7-aminomethyl group of 7-deazaguanine (preQ1-tRNA) to give epoxyqueuosine (oQ-tRNA).

Reactions catalysed
7-aminomethyl-7-deazaguanosine34 in tRNA + S-Adenosylmethionine => Hydrogen Ion + L-Methionine + Adenine + epoxyqueuosine